Glycerol degradation via glycerol kinase pathway in Paenarthrobacter aurescens (strain TC1)

Class: Polyol metabolism

Sub-pathway: sn-glycerol 3-phosphate from glycerol
Step 1 of 1: Glycerol kinase, gene glpK (AAur_2247), UniProt A1R6X6, EC 2.7.1.30
  glycerol + ATP = sn-glycerol 3-phosphate + ADP + H(+) [RHEA:21644]
  Regulation: Inhibited by fructose 1,6-bisphosphate (FBP).
  Evidence for the pathway: by sequence model
